MNXR108547: 3'-phosphoadenylylsulfate:phenolic-steroid sulfotransferase

Reaction: adenosine 3',5'-bisphosphate + Steroid O-sulfate = 3'-phosphoadenylyl sulfate + Phenolic steroid
Mass and charge balanced.
EC numbers: 2.8.2.15 (steroid sulfotransferase)

The same reaction in each source database:
- KEGG R03946 (3'-phosphoadenylylsulfate:phenolic-steroid sulfotransferase): 3'-Phosphoadenylyl sulfate + Phenolic steroid <=> Adenosine 3',5'-bisphosphate + Steroid O-sulfate
- MetaCyc STEROID-SULFOTRANSFERASE-RXN: 3'-phosphoadenylyl-sulfate + a phenolic steroid => adenosine 3',5'-bisphosphate + a steroid sulfate + H+
- Rhea 68460: a phenolic steroid + 3'-phosphoadenylyl sulfate = a phenolic steroid 3-O-sulfate + adenosine 3',5'-bisphosphate + H(+)
- ModelSEED rxn02773 (3'-Phosphoadenylylsulfate:phenolic-steroid sulfotransferase; 3'-phosphoadenylyl-sulfate:phenolic-steroid sulfotransferase; R03946; steroid alcohol sulfotransferase; steroid sulfotransferase): 3-phosphoadenylylsulfate + Phenolic steroid = Adenosine 3-5-bisphosphate + H+ + Steroid O-sulfate
